# Tli4 (tli4, PA1509)

Organism: Pseudomonas aeruginosa PAO1
Location: Cytoplasmic
Specific function: protein binding

## Gene Ontology
Function: protein binding